EPB41L2 (erythrocyte membrane protein band 4.1-like 2)
Signalling relations curated in SPIKE. Organism: Homo sapiens.

Upstream: ATM regulates (effect not stated) EPB41L2 by phosphorylation [Matsuoka 2007, PMID 17525332]
Interacts with: SPTAN1 (IP) [PMID 16713569]; DRD3 (IP) [PMID 16713569]; FKBP2 (IP) [PMID 16713569]; YWHAB (Y2H) [PMID 17145710]; YWHAZ (Y2H) [PMID 20936779]; YWHAG (Y2H) [PMID 17145710]; PLCG2 (IP) [PMID 16713569]; YWHAQ (Y2H) [PMID 17145710, 17353931]; GRIA1 (IP) [PMID 16713569]; DRD1 (IP) [PMID 16713569]; ADORA1 (IP) [PMID 16713569]; NUMA1 (IP) [PMID 16713569]